Curated chemical-gene interactions, Comparative Toxicogenomics Database
Organism: Homo sapiens

Interactions in context:
- the compound promotes the reaction [NR1I2.L protein binds to MED1 protein] (PMID 12198127)
- the compound promotes the reaction [NR1I2.S protein binds to MED1 protein] (PMID 12198127)
- the compound promotes the reaction [NR1I2.L protein binds to NCOA1 protein] (PMID 12198127)
- the compound promotes the reaction [NR1I2.S protein binds to NCOA1 protein] (PMID 12198127)
- the compound promotes the reaction [NR1I2.L protein binds to NCOA2 protein] (PMID 12198127)
- the compound promotes the reaction [NR1I2.L protein binds to NCOA3 protein] (PMID 12198127)

Compound: butamben (MeSH C004605)
